4 reactions in ModelSEED biochemistry, ordered through shared intermediates.

1. RXN-11132.c (rxn21423): H2O + ginsenoside Rb1 <=> beta-D-Glucose + ginsenoside Rd. EC 2.3.1.-; dG'0 -1.6 +/- 0.4 kcal/mol (eQuilibrator)
2. RXN-11139.c (rxn21429): H2O + ginsenoside Rd => beta-D-Glucose + 20(S)-ginsenoside Rg3. EC 2.3.1.-
3. unnamed reaction (rxn41875): H2O + ginsenoside Rb1 <=> D-Glucose + ginsenoside Rd. dG'0 -1.7 +/- 0.4 kcal/mol (eQuilibrator)
4. unnamed reaction (rxn44793): H2O + ginsenoside Rd => D-Glucose + 20(S)-ginsenoside Rg3

The MetaCyc pathway above is ginsenoside degradation II.
Classes: Ginsenoside Degradation; Terpenoid Degradation; Secondary Metabolite Degradation; Degradation/Utilization/Assimilation